Text mining of the figure suggests these Homo sapiens genes: ID2, MYB, NOTCH1, GATA3, LCK, PTCRA, MPO, BCL2, EGR2, BCL11A, BCL11B, ETS2, ETS1

Caption: Myeloid diversion pathways for advanced pro-T cells by re-introduction of C/EBPα or PU.1. Comparison of the sequences of gene expression changes induced by transduction of pro-T cells with PU.1 or with C/EBPα, from first effects (day 1–2) through lineage conversion (4–9 days). Effects summarized in the figure were measured on purified DN3 pro-T cells from adult mouse thymus, transduced with C/EBP factors [] or on DN2/3 stage fetal thymocytes, transduced with PU.1 []. “Pro-T genes” include Rag1, Lck, LAT, and ZAP70, the products of which are needed for TCR function. Continued progress along the myeloid pathway depends on the lack of Notch-Delta signals in PU.1 overexpressing cells. The pathway branch indicated by “+DL” shows how reintroduction of Notch-Delta signaling can stall or reverse the reprogramming of fetal pro-T cells by PU.1. Although high-level PU.1 is inhibitory for proliferation and progression of T-lineage cells beyond the DN3 stage, Notch signaling and neutral viability support (a Bcl2 transgene) can restore substantial T-lineage differentiation even beyond β-selection. Major gene targets that are differentially affected by PU.1 in the presence or absence of Notch-Delta signaling are shown (data from ref. []).
Paper: Competition and collaboration: GATA-3, PU.1, and Notch signaling in early T-cell fate determination. Ellen V. Rothenberg, et al. Semin Immunol. ;20(4):236-246. PMC2634812, F4
Pathway figure: Myeloid diversion pathways for advanced pro-T cells by re-introduction of C/EBPA or PU.1
